Pathway figure: Mitochondrial TCA cycle metabolites control physiology and disease
Paper: Mitochondrial TCA cycle metabolites control physiology and disease. Inmaculada Martínez-Reyes, et al. Nat Commun. 2020;11:102. PMC6941980, F1

Caption: Mitochondria have evolved distinct strategies to integrate environmental cues and communicate their fitness to the rest of the cell to maintain cellular homeostasis. Release of cytochrome c to invoke caspase-dependent cell death, release of reactive oxygen species to oxidize thiols within redox-regulated proteins, and induce gene expression and the activation of AMPK under energetic stress to control mitochondrial dynamics are three prominent mitochondrial-dependent signaling events. Additionally, release of mitochondrial DNA into the cytosol triggers inflammasome activation and pro-inflammatory responses through the cGAS–STING cytosolic DNA-sensing pathway. Signaling roles of TCA cycle metabolites are in part mediated by controlling chromatin modifications and DNA methylation, as well as post-translational protein modifications.
